Organism: Homo sapiens
Specific function: Regulator of protein phosphatase 1 (PP1) that acts as a positive regulator of pulmonary endothelial cell (EC) barrier function (PubMed:18586956). Involved in the regulation of the PI3K/AKT signaling pathway, angiogenesis and endothelial cell proliferation (PubMed:25007873). Regulates angiogenesis and endothelial cell proliferation through the control of ECE1 dephosphorylation, trafficking and activity (By similarity). Protects the endothelial barrier from lipopolysaccharide (LPS)-induced vascular leakage (By similarity). Involved in the regulation of endothelial cell filopodia extension (By similarity). May be a downstream target for TGF-beta1 signaling cascade in endothelial cells (PubMed:16263087, PubMed:18586956). Involved in PKA-mediated moesin dephosphorylation which is important in EC barrier protection against thrombin stimulation (PubMed:18586956). Promotes the interaction of PPP1CA with RPSA/LAMR1 and in turn facilitates the dephosphorylation of RPSA/LAMR1 (PubMed:16263087). Involved in the dephosphorylation of EEF1A1 (PubMed:26497934).
Domains: Ank_2 (PF12796)

Associated metabolites
Lipopolysaccharide

Gene Ontology
Biological process: regulation of protein dephosphorylation; regulation of sprouting angiogenesis; positive regulation of blood vessel endothelial cell proliferation involved in sprouting angiogenesis; establishment of endothelial barrier; regulation of phosphatidylinositol 3-kinase cascade; positive regulation of protein dephosphorylation; positive regulation of endothelial cell proliferation; negative regulation of peptidyl-serine dephosphorylation; negative regulation of protein dephosphorylation; regulation of filopodium assembly
Cellular component: plasma membrane; nucleus; perinuclear region of cytoplasm; cell projection; nuclear speck
Molecular function: myosin phosphatase regulator activity; protein phosphatase 1 binding; protein phosphatase regulator activity

References
PMID 15489334, PMID 11780052, PMID 12168954, PMID 10048485, PMID 15491607, PMID 23186163, PMID 12055102, PMID 16263087, PMID 18586956, PMID 21907835, PMID 25007873, PMID 26497934

Protein: Protein phosphatase 1 regulatory inhibitor subunit 16B (gene PPP1R16B, UniProt Q96T49, HMDBP13755); also called Ankyrin repeat domain-containing protein 4, CAAX box protein TIMAP, TGF-beta-inhibited membrane-associated protein, hTIMAP